polysaccharide biosynthesis protein EpsC
KEGG ortholog K19421
Symbol: epsC

[Functional classification]
  KEGG Orthology (KO) > Not Included in Pathway or Brite > Unclassified: metabolism > Glycan metabolism

[Genes in model organisms]
  Bacillus subtilis subsp. subtilis 168: epsC

[Cross-references]
  COG: COG1086

[References]
  McLoon AL et al. Tracing the domestication of a biofilm-forming bacterium. J Bacteriol 193:2027-34 (2011) PMID:21278284
